(Gal)1 (GalNAc)1 (GlcNAc)1 (LFuc)1 (Neu5Ac)1
KEGG glycan G01181

Properties:
Mass: 1023.9
Composition: (Gal)1 (GalNAc)1 (GlcNAc)1 (LFuc)1 (Neu5Ac)1
